MNXR142915: R acetoin diffusion

Reaction: (R)-acetoin (MNXM664) [side 1] = (R)-acetoin (MNXM664) [side 2]
Mass and charge balanced. Transport between compartments.
Compounds:
- (R)-acetoin (MNXM664; chebi:15686), C4H8O2, charge 0, SMILES CC(=O)[C@@H](C)O

The same reaction in each source database:
- BiGG ACTNdiff (R acetoin diffusion): R  Acetoin C4H8O2 [cytosol] = R  Acetoin C4H8O2 [extracellular]
- BiGG ACTNtex (Acetoin transpor external): R  Acetoin C4H8O2 [periplasm] = R  Acetoin C4H8O2 [extracellular]
- BiGG EX_actn__R_e (EX actn R LPAREN e RPAREN): R  Acetoin C4H8O2 [model boundary] = R  Acetoin C4H8O2 [extracellular]
- VMH ACTN_Rtex: (R)-Acetoin [extracellular] => (R)-Acetoin [periplasm]
- VMH ACTNdiff: (R)-Acetoin [extracellular] => (R)-Acetoin [cytosol]
- VMH ACTNdiffpp: (R)-Acetoin [periplasm] => (R)-Acetoin [cytosol]
